caffeine degradation V (bacteria, via trimethylurate)

Source: MetaCyc pathway diagram

Processes:
1. caffeine + H2O + UQ => 1,3,7-trimethylurate + UQH2
   catalysed by: caffeine dehydrogenase (CdhB, CdhA, CdhC)
2. H2O + O2 + caffeine => hydrogen peroxide + 1,3,7-trimethylurate
   catalysed by: caffeine oxidase
3. H+ + O2 + NADH + 1,3,7-trimethylurate => NAD+ + 1,3,7-trimethyl-5-hydroxyisourate + H2O
   catalysed by: TmuM
4. H2O + 1,3,7-trimethyl-5-hydroxyisourate => 3,6,8-trimethyl-2-oxo-4-hydroxy-4-carboxy-5-ureidoimidazoline + H+
5. 3,6,8-trimethyl-2-oxo-4-hydroxy-4-carboxy-5-ureidoimidazoline + H+ => CO2 + S-(+)-3,6,8-trimethylallantoin
6. H2O + S-(+)-3,6,8-trimethylallantoin => 1,6,8-trimethylallantoate + H+
7. H2O + 1,6,8-trimethylallantoate => N,N'-dimethylurea + glyoxylate + N-methylurea

Identifier: PWY-6633
